Caption: Physiological context of pharmacochaperone activity.A, a cartoon depicts the organization of a rod cell within the retina. Pharmacochaperones may promote opsin folding in a manner that diverts the nascent receptor from the ER-associated degradation pathway (ERAD) to the ER exit sites (ERES). However, the pharmacochaperone is unlikely to outcompete the retinal cofactor in the context of the rod outer segment, where the protein functions. B, A cartoon depicts the organization of a neuron. Pharmacochaperones may promote neurotransmitter sodium symporter folding by selectively binding to its inward-facing conformation (red) in a manner that diverts the nascent transporter from ERAD to ERES. However, the high concentrations of synaptic sodium are likely to stabilize the outward-facing conformation of the receptor in the pre-synaptic cleft, which may prevent pharmacochaperones from inhibiting the mature protein
Paper: Unifying perspectives on the activity and genotypic targeting of pharmacological chaperones. Austin Tedman, et al. J Biol Chem. 2025 Jul;301(7). PMC12275194, F3
Pathway figure: Physiological context of pharmacochaperone activity
